Candidate Homo sapiens genes, from OCR of the figure and alias matching: PTEN, CDC42, GC

Caption: A model summarizing some of the pathways described in this review leading to chemotaxis and cell motility. A number of parallel pathways are activated upon receptor binding chemoattractant, including PI3K, PLC, PLA2, GC and ras (red arrows). The PI3K pathway (activated directly and also via ras and rac) results in increased PIP3, producing activated small G proteins cdc42 and rac, both of which have been shown to activate actin polymerization through WASP/WAVE family protein stimulation of the Arp2/3 complex. The PLC pathway releases cofilin bound to PIP2, allowing it to cleave actin and stimulate new barbed ends for actin polymerization. PTEN, a PIP3 phosphatase which can be localized by PIP2, is more concentrated towards the rear of the cell, helping to reinforce a gradient of PIP3 in the cell membrane that is highest near the front of the cell. Ca released by the PLC product IP3 synergizes with the activation of PLA2 for stimulation of chemotaxis as discussed in the text (the direct downstream targets of PLA2 are still unclear but one downstream response is actin polymerization). Activation of ras also stimulates MAP kinase activity. Pathways stimulated by MAP kinase include activation of MLCK, resulting in contractility (in part via stress fibers), as well as calpain activation, resulting in cleavage of integrins for detachment. Activation of GC leads to increased cGMP, also producing increased MLCK activity and cell contraction. The net result is a bias towards activation of actin polymerization on the side of the cell closest to the chemoattractant source and detachment/contraction on the side away from the stimulus, producing cell polarization, protrusion and chemotactic movement.
Paper: Amoeboid Chemotaxis. Tatiana Smirnova, et al. Cell Adh Migr. 2007 Oct-Dec;1(4):165-170. PMC2634101, F1
Pathway figure: Model summarizing some of the pathways described in this review leading to chemotaxis and cell motility
